# Focal adhesion sites
Organism: Homo sapiens
Source: HPA subcellular, main location

Members (47):
ARAP2, ASAH2, ASAH2B, ASB16, BTBD7, CAPN12, CHRNA5, CPAMD8, DOK5, EXD3, FABP3, FERMT2, GRIA4, GUCA1C, IGSF5, ILK, LIMS2, LPXN, MTSS2, MYH1, MYH2, MYH4, MYH6, MYH7, MYH8, PEAK1, PLAAT1, PTK2, PXN, RAET1E, RAPGEF4, RFLNA, SDC1, SHROOM4, SIKE1, SLC16A8, SMIM11, SORBS1, TGFB1I1, TMEM169, TMEM52B, TNS1, TNS3, TRIP6, VCL, VIPR2, ZYX